Methylphenidate
organism not stated, Comparative Toxicogenomics Database, MeSH D008774

Methylphenidate results in decreased activity of protein:
- SLC6A3 (PMID 15059031)
